L-threonine degradation via oxydo-reductase pathway in Paraburkholderia phymatum (strain DSM 17167 / CIP 108236 / LMG 21445 / STM815) (Burkholderia phymatum)

Class: Amino-acid degradation

Sub-pathway: glycine from L-threonine
Step 1 of 2: L-threonine 3-dehydrogenase, gene tdh (Bphy_4160), UniProt B2JPU0, EC 1.1.1.103
  L-threonine + NAD(+) = (2S)-2-amino-3-oxobutanoate + NADH + H(+) [RHEA:13161]
  Cofactors: Zn(2+)
  Location: Cytoplasm
  Function: Catalyzes the NAD(+)-dependent oxidation of L-threonine to 2-amino-3-ketobutyrate.
  Evidence for the pathway: by sequence model
